Drug: Marlotamig (USAN)
KEGG drug D12709
Also called: Dalmitamig

## Properties
- Formula: C6464H9967N1705O2026S40
- Exact mass: 145172.8131
- Mol weight: 145262.18
- Type: Peptide Bispecific antibody
- Sequence: (Heavy chain) QVQLQESGPG LVKPSETLSL TCTVSGGSIS SYYWSWIRQP PGKGLEWIGY IYYSGITHYN PSLKSRVTIS VDTSKIQFSL KLSSVTAADT AVYYCARWGV RRDYYYYGMD VWGQGTTVTV SSASTKGPSV FPLAPCSRST SESTAALGCL VKDYFPEPVT VSWNSGALTS GVHTFPAVLQ SSGLYSLSSV VTVPSSSLGT KTYTCNVDHK PSNTKVDKRV ESKYGPPCPP CPAPPVAGPS VFLFPPKPKD TLMISRTPEV TCVVVDVSQE DPEVQFNWYV DGVEVHNAKT KPREEQFNST YRVVSVLTVL HQDWLNGKEY KCKVSNKGLP SSIEKTISKA KGQPREPQVY TLPPSQEEMT KNQVSLTCLV KGFYPSDIAV EWESNGQPEN NYKTTPPVLD SDGSFFLYSR LTVDKSRWQE GNVFSCSVMH EALHNRFTQK SLSLSPGK (heavy chain) QVQLQESGPG LVKPSETLSL TCTVSGDSII TFYWSWIRQP PGRGLEWIGY IYYSGITNYN PSLKSRVTIS VDTSKNQVSL KLSSVTAADT AVYYCARVSE DSYFHYGMDV WGQGTTVTVS SASTKGPSVF PLAPCSRSTS ESTAALGCLV KDYFPEPVTV SWNSGALTSG VHTFPAVLQS SGLYSLSSVV TVPSSSLGTK TYTCNVDHKP SNTKVDKRVE SKYGPPCPPC PAPPVAGPSV FLFPPKPKDT LMISRTPEVT CVVVDVSQED PEVQFNWYVD GVEVHNAKTK PREEQFNSTY RVVSVLTVLH QDWLNGKEYK CKVSNKGLPS SIEKTISKAK GQPREPQVYT LPPSQEEMTK NQVSLTCLVK GFYPSDIAVE WESNGQPENN YKTTPPVLDS DGSFFLYSRL TVDKSRWQEG NVFSCSVMHE ALHNHYTQKS LSLSLGK (Light chain) EIVLTQSPGT LSLSPGERAT LSCRASQSVS SSYLAWYQQK PGQAPRLLIY GASSRATGIP DRFSGSGSGT DFTLTISRLE PEDFAVYYCQ QYGSSPWTFG QGTKVEIKRT VAAPSVFIFP PSDEQLKSGT ASVVCLLNNF YPREAKVQWK VDNALQSGNS QESVTEQDSK DSTYSLSSTL TLSKADYEKH KVYACEVTHQ GLSSPVTKSF NRGEC (Disulfide bridge: H22-H95, H136-L215, H149-H205, H228-h227, H231-h230, H262-H322, H368-H426, h22-h95, h135-L'215, h148-h204, h261-h321, h367-h425, L23-L89, L135-L195, L'23-L'89, L'135-L'195)

## Efficacy
- Antineoplastic

## Targets
- EGFR
- CD28

## Pathways of the targets
- PI3K-Akt signaling pathway (hsa04151)
- JAK-STAT signaling pathway (hsa04630)
- T cell receptor signaling pathway (hsa04660)
- PD-L1 expression and PD-1 checkpoint pathway in cancer (hsa05235)

## Classification
- Target-based classification of drugs > Protein kinases > Receptor tyrosine kinases (RTK) > EGFR family > EGFR
- Target-based classification of drugs > Cell surface molecules and ligands > Other cell surface molecules > CD molecules > CD28

## Comment
- Treatment of solid tumors

## Cross-references
- CAS: 2765077-69-6
- PubChem: 497621122
